Automatic matches of the figure's words to Homo sapiens gene names (unchecked): CD68, CD36, LGALS3, KLF4, APOA1, SCAI, TCF21, RUNX2, SOX9, ACTA2, MYOCD, TAGLN, MYH11

Caption: Regulation and characterisation of VSMC phenotypic switching. In the healthy vessel wall, VSMCs exhibit a contractile phenotype characterized by expression of contractile proteins (ACTA2, TAGLN, and MYH11) regulated by MYOCD, which is negatively regulated by NFκB, FOXO3A, miRNA221/222, miRNA21, and miRNA124. Upon injury or atherosclerosis, VSMCs switch to a synthetic phenotype mediated via PDGF-BB and Klf4, which is inhibited by miRNA143/145 and TGFβ. Synthetic VSMCs are characterised by increased secretion of ECM, MMPs, pro-inflammatory cytokines, and exosomes. Exosomes can trigger neighbouring VSMCs to transdifferentiate into osteochondrogenic VSMCs characterised by RUNX2, SOX9, osteopontin expression, release of calcium deposits, and calcifying vesicles. Osteochondrocyte-like VSMCs secrete calcifying vesicles that further propagate calcification. In some cases, calcifying VSMCs originate from medial contractile VSMCs in response to high concentrations of calcium and phosphate, β-catenin/Wnt signalling, KLF4, or miRNA221/222. Exposure to agLDL or oxLDL triggers a switch to macrophage-like VSMCs or foam cells characterised by CD68, CD36, LGALS3, CD11b, and pro-inflammatory cytokine expression, which is inhibited by integrin β3, apolipoprotein A1, or HDL. VSMCs may adopt adipocyte-like features in a corticosteroid/insulin-rich milieu characterised by expression of adipsin, leptin, and PPARγ pathway activation. KLF4 promotes phenotypic modulation into macrophage-like and Sca1-expressing mesenchymal-like VSMCs, while MSCs differentiate into VSMCs in vitro when exposed to TGFβ and PDGF-BB. VSMCs might also derive from ECs following EndMT driven by TGFβ signalling. VSMCs can potentially transdifferentiate into endothelial-like cells characterised by CD31 expression and angiogenic features in response to shear stress or via a KLF4-dependent stem cell state. TCF21 and OCT4 promote phenotypic modulation into an athero-protective ‘myofibroblast’-like VSMC characterised by fibronectin, collagen 1 alpha 1, and proteoglycans production. Phenotypically switched VSMCs conserve an epigenetic H3K4me2 signature of their former contractile state that can be used as a VSMC-specific marker. MYOCD, myocardin; NFκB, nuclear factor kappa-light-chain-enhancer of activated B cells; FOXO3a, forkhead box O3a; PDGF-BB, platelet-derived growth factor; KLF4, Krüppel-like factor 4; ECM, extracellular matrix; MMP, matrix metalloproteinases; RUNX2, runt-related transcription factor 2; SOX9, SRY-related HMG-box 9; PPARγ, peroxisome proliferator-activated receptors gamma; Sca1, stem cell antigen 1; TGFβ, transforming growth factor beta; MSCs, mesenchymal stem cells; EndMT, endothelial-to-mesenchymal transition; TCF21, transcription factor 21; OCT4, octamer binding transcription factor 4.
Paper: Vascular smooth muscle cells in atherosclerosis: time for a re-assessment. Mandy O J Grootaert, et al. Cardiovasc Res. 2021 Oct 1;117(11):2326-2339. PMC8479803, F1
Pathway figure: Vascular smooth muscle cells in atherosclerosis: time for a re-assessment
